iMM1415: Vitamin B12 Metabolism
Organism: Mus musculus
2 reactions and 1 gene.

reaction | equation | compartment | EC | gene rule | PMID
CBL2OR: NADH:cob(III)alamine oxidoreductase | 2 Aquacob(III)alamin + H+ + NADH => 2 Cob II alamin C62H88CoN13O14P + 2 H2O + NAD+ | cytosol | 1.16.1.3 | - | -
CBLATm: Cob(I)alamin adenosyltransferase, mitochondrial | ATP C10H12N5O13P3 + Cob(I)alamin + H+ <=> Adenosylcobalamin + Inorganic triphosphate | mitochondria | 2.5.1.17 | Mmaa | -